# chorismate hydroxymutase
KEGG reaction R01717

Equation:
Chorismate <=> Isochorismate

Compounds:
  Chorismate (C00251, C10H10O6)
  Isochorismate (C00885, C10H10O6)

Substrate-product pairs:
  Chorismate / Isochorismate (RC00588)

Pathways:
  Ubiquinone and other terpenoid-quinone biosynthesis (map00130)
  Biosynthesis of siderophore group nonribosomal peptides (map01053)
  Metabolic pathways (map01100)
  Biosynthesis of secondary metabolites (map01110)
  Biosynthesis of cofactors (map01240)

Modules:
  Menaquinone biosynthesis, chorismate (+ polyprenyl-PP) => menaquinol (M00116)
  Phylloquinone biosynthesis, chorismate (+ phytyl-PP) => phylloquinol (M00932)

Enzymes:
  5.4.99.7 lanosterol synthase (EC 5.4.4.2)

Orthologs:
  salicylate biosynthesis isochorismate synthase (pchA, K01851)
  isochorismate synthase (entC, K02361): E. coli entC
  menaquinone-specific isochorismate synthase (menF, K02552): Arabidopsis ICS2, EDS16; E. coli menF
  isochorismate synthase / 2-succinyl-5-enolpyruvyl-6-hydroxy-3-cyclohexene-1-carboxylate synthase / 2-succinyl-6-hydroxy-2,4-cyclohexadiene-1-carboxylate synthase / o-succinylbenzoate synthase (PHYLLO, K14759): Arabidopsis PHYLLO

Cross-references:
  RHEA: 18988
